MNXR131831: 13195

Reaction: (S)-malate [side 1] + succinate [side 1] = (S)-malate [side 2] + succinate [side 2]
Mass and charge balanced. Transport between compartments.
Compounds:
- (S)-malate (MNXM1107192; chebi:15589), C4H4O5, charge -2, SMILES O=C([O-])C[C@H](O)C(=O)[O-]
- succinate (MNXM25; chebi:30031), C4H4O4, charge -2, SMILES O=C([O-])CCC(=O)[O-]

The same reaction in each source database:
- SABIO-RK 13195#1 (13195): Succinate [inside] + Malate [inside] <=> Succinate [outside] + Malate [outside]
